A compound

## Properties
Formula: C8H13NS
Exact mass: 155.0769
Mol weight: 155.26

## Classification
Narcotics and psychotropics in Japan [br08308.html] > Narcotics by Cabinet Order Article 1 (163 substances)

The compound described above: Methiopropamine
KEGG compound C22795
Also called: N-Methyl-1-(thiophen-2-yl)propan-2-amine

## Cross-references
CAS: 801156-47-8
PubChem: 497620150
